methyl (1-(5-fluoropentyl)-1H-indazole-3-carbonyl)valinate
Homo sapiens, Comparative Toxicogenomics Database, MeSH C000614253

Methyl (1-(5-fluoropentyl)-1H-indazole-3-carbonyl)valinate results in increased activity of protein:
- CNR1, CNR2 (PMID 27421060)

Interactions in context:
- methyl (1-(5-fluoropentyl)-1H-indazole-3-carbonyl)valinate binds to and results in increased activity of CNR1 protein (PMID 29963207)
- Pertussis Toxin inhibits the reaction [methyl (1-(5-fluoropentyl)-1H-indazole-3-carbonyl)valinate results in increased activity of CNR1 protein] (PMID 27421060)
- methyl (1-(5-fluoropentyl)-1H-indazole-3-carbonyl)valinate binds to and results in increased activity of CNR2 protein (PMID 29963207)
- Pertussis Toxin inhibits the reaction [methyl (1-(5-fluoropentyl)-1H-indazole-3-carbonyl)valinate results in increased activity of CNR2 protein] (PMID 27421060)

Effects on cell and tissue processes:
- [methyl (1-(5-fluoropentyl)-1H-indazole-3-carbonyl)valinate results in increased activity of CNR1 protein] which results in increased membrane hyperpolarization, in Neurons, Cell Line, Tumor (PMID 27421060)
- [methyl (1-(5-fluoropentyl)-1H-indazole-3-carbonyl)valinate results in increased activity of CNR2 protein] which results in increased membrane hyperpolarization, in Neurons, Cell Line, Tumor (PMID 27421060)
- Pertussis Toxin inhibits the reaction [[methyl (1-(5-fluoropentyl)-1H-indazole-3-carbonyl)valinate results in increased activity of CNR1 protein] which results in increased membrane hyperpolarization], in Neurons, Cell Line, Tumor (PMID 27421060)
- Pertussis Toxin inhibits the reaction [[methyl (1-(5-fluoropentyl)-1H-indazole-3-carbonyl)valinate results in increased activity of CNR2 protein] which results in increased membrane hyperpolarization], in Neurons, Cell Line, Tumor (PMID 27421060)
